Pathway figure: New Opportunities and Challenges to Defeat Cancer Stem Cells
Paper: New Opportunities and Challenges to Defeat Cancer Stem Cells. Erika K. Ramos, et al. Trends Cancer. ;3(11):780-796. PMC5958547, F1
Possible Homo sapiens genes, matched automatically to the figure's text: NANOG, STAT3, SMO, CXCR1

Caption: The schematic displays targeting strategies to combat CSCs by blocking stemness signaling pathways. NOTCH receptors can be inhibited by brontictuzumab, MK-0752, and tarextumab while NOTCH ligands can be inhibited by demcizumab, MEDI0639, and rovalpituzumab tersirine. These agents all block NOTCH signaling, ultimately preventing intracellular Notch cleavage and translocation into the nucleus. The hedgehog pathway can be blocked using the smoothened receptor antagonist Vismodegib and Sonidegib, which prevent smoothened activation and downstream signaling. WNT ligands can be inhibited by ipafricept and WNT receptors can be inhibited by vantictumab and LGK974. Reparixin can block FAK signaling by inhibiting CXCR1 thereby blocking IL-8 binding which normally triggers FAK phosphorylation and downstream signaling. FAK can also be targeted directly by defactinib. Finally, napabucasin can preventSTAT3 transcriptional activation while amcasertib inhibits Nanog transcriptional activation. While these agents are designed to limit CSCs by inhibiting mechanisms of self-renewal, drug resistance, and metastasis, their efficacy in the randomized trials has yet to be demonstrated. Additional innovative strategies are sought to target CSC plasticity and heterogeneity, including immunotherapies that overcome CSC-mediated immune suppression and evasion with diverse CSC recognition and targeting, as well as big data and super computation-based bioinformatic intelligence.
